Regulated entity: NMDA receptor_2D
Type: complex
Organism: Homo sapiens
Identifier: SIGNOR-C350
Members: GRIN2D, GRIN1

Curated causal relations that act on it:
1. D-serine (small molecule) up-regulates the activity of NMDA receptor_2D (complex) by chemical activation.
  Evidence (PMID 12393813; Homo sapiens, astroglial cell): D-serine acts in concert with L-glutamate (triangles) to activate NMDA receptors D-serine released from astrocytes seems to be an endogenous ligand of the N-methyl-D-aspartate (NMDA) receptor (3, 8). Depletion of endogenous D-serine in slices and cultured cells strongly diminishes NMDA receptor responses measured biochemically and electrophysiologically
2. glutamic acid (small molecule) up-regulates the activity of NMDA receptor_2D (complex) by chemical activation.
  Evidence (PMID 12871085; Homo sapiens): The NMDA receptor, a ligand-gated ion channel composed of the NR1 and NR2 subunits, is located mainly at synapses of CNS neurons. Each receptor has two binding sites for glycine and two binding sites for glutamate
3. DLG3 (MAGUK scaffold protein DLG3) up-regulates the activity of NMDA receptor_2D (complex) by relocalization.
  Evidence (PMID 32904533; central nervous system): DLG3 plays a critical role in clustering of NMDA receptors at excitatory synapses.
4. GRIN1 (Glutamate receptor ionotropic, NMDA 1) is a component of NMDA receptor_2D (complex).
  Evidence (PMID 12871085; Homo sapiens, neuron): The NMDA receptor, a ligand-gated ion channel composed of the NR1 and NR2 subunits, is located mainly at synapses of CNS neurons. The NMDA receptor subtypes are encoded by three gene families that process mRNA transcripts to yield six distinct subunits (NR1, NR2A-2D, NR3A). Receptors are thought to be tetrameric complexes of two NR1 and two NR2 subunits
5. GRIN2D (Glutamate receptor ionotropic, NMDA 2D) is a component of NMDA receptor_2D (complex).
  Evidence (PMID 12871085; Homo sapiens): The NMDA receptor, a ligand-gated ion channel composed of the NR1 and NR2 subunits, is located mainly at synapses of CNS neurons. The NMDA receptor subtypes are encoded by three gene families that process mRNA transcripts to yield six distinct subunits (NR1, NR2A-2D, NR3A). Receptors are thought to be tetrameric complexes of two NR1 and two NR2 subunits